Type: chemical
Organism: Homo sapiens

Targets:
- [this chemical] down-regulates the activity of PLK1 by chemical inhibition. PMID 22037378

Regulator: BI 2536
Identifier: CID:11364421